Ligand: CDH9
Organism: Homo sapiens
Protein name: Cadherin-9

Receptors in cell-cell communication lists:
1. BTN3A1 (Butyrophilin subfamily 3 member A1): listed by Cellinker (via LIANA), NicheNet v2
2. CDH10 (Cadherin-10): listed by NicheNet v1; predicted
3. CDH6 (Cadherin-6): listed by ConnectomeDB2025; inferred from the human pair; PMID 29742438
4. CDH7 (Cadherin-7): listed by NicheNet v1; predicted